Spinosyn biosynthetic gene cluster (DoBISCUIT) (part 2 of 2)

Organism: Saccharopolyspora spinosa; strain NRRL 18538

- spnI (Spino_00130, AY007564 16556-17743, +): L-rhamnose C-2' O-methyltransferase. tri-O-methylrhamnose; 2.3 modification addition of sugar moiety; EC 2.1.1.-
  note: involved in rhamnose O-methylation
  PMID 11358695: Cloning and analysis of the spinosad biosynthetic gene cluster of Saccharopolyspora spinosa. (Chem Biol. , 2001) PMID 11386361: A cluster of genes for the biosynthesis of spinosyns, novel macrolide insect control agents produced by Saccharopolyspora spinosa. (Antonie Van Leeuwenhoek. , 2000) PMID 20158237: Biosynthesis of spinosyn in Saccharopolyspora spinosa: synthesis of permethylated rhamnose and characterization of the functions of SpnH, SpnI, and SpnK. (J Am Chem Soc. , 2010) Curator's comment: [PMID: 11358695](2001) spinosad biosynthetic gene clusterの報告。 spnI(396aa): rhamnose; O-methyl-transferase spnI or spnKのmutantはspinosyns非産生。 spnI mutantはtri-O-methylrhamnose部分で4'-O-methyl基のないspinosyn K→spinosyn Aへの変換可能なので、4'-O-methyltransferase活性あり。 2'-O-mehtylのみmethyl化されたspinosyn Pからは4'-O-methyl基を増やすことまでしかできない。 よってspnI mutantは3'-O-methyltransferase活性を欠く。 以上から、SpnIはtri-O-methylrhamnose部分の合成過程で3位をMethyl化すると割り当てられている。 (しかし、この状況では2'-methylationの可能性も否定できない。) -- [PMID: 11386361](2000) 同じ著者らの先行論文。 spnI: Rhamnose methylation -- [PMID: 20158237](2010) 使用しているのはNRRL18537. rhamnose methyltransferasesとされるSpnH, SpnI, and SpnKの機能検証、そのpermethylation過程の役割を確認。 SpnH, SpnI, and SpnK がそれぞれrhamnose 4'-, 2'-, and 3'-O-methyltransferaseであることが確立された。 これらの共通した基質は、rhamnoseが付加されたaglyconeである。 また、SpnI→SpnK→SpnHという順番で働くこともわかっている。
- spnH (Spino_00140, AY007564 18501-17749, -): L-rhamnose C-4' O-methyltransferase. tri-O-methylrhamnose; 2.3 modification addition of sugar moiety; EC 2.1.1.-
  note: involved in rhamnose O-methylation
  PMID 11358695: Cloning and analysis of the spinosad biosynthetic gene cluster of Saccharopolyspora spinosa. (Chem Biol. , 2001) PMID 11386361: A cluster of genes for the biosynthesis of spinosyns, novel macrolide insect control agents produced by Saccharopolyspora spinosa. (Antonie Van Leeuwenhoek. , 2000) PMID 18704529: SpnH from Saccharopolyspora spinosa encodes a rhamnosyl 4'-O-methyltransferase for biosynthesis of the insecticidal macrolide, spinosyn A. (J Ind Microbiol Biotechnol. , 2008) PMID 20158237: Biosynthesis of spinosyn in Saccharopolyspora spinosa: synthesis of permethylated rhamnose and characterization of the functions of SpnH, SpnI, and SpnK. (J Am Chem Soc. , 2010) Curator's comment: [PMID: 11358695](2001) spinosad biosynthetic gene clusterの報告。 spnH(251aa): rhamnose; O-methyl-transferase spnH不活化mutantはtri-O-methylrhamnose部分で2'-O-mehtylのみmethyl化されたspinosyn Pを産生。 このmutantは4'-O-methyl基のないspinomycin Kからspinomycin Aへの変換ができない。 よってspnH mutantは4'-O-methyltransferase活性を欠いている。 以上から、SpnHはtri-O-methylrhamnose部分の合成過程で4位をMethyl化すると提唱される。 -- [PMID: 11386361](2000) 同じ著者らの先行論文。 spnH: Rhamnose methylation -- [PMID: 18704529](2008) tri-O-methylrhamnoseの4'-O-methylationを欠いたspinosyn Kを産生するmutant株NRRL 18743と、wild株NRRL 18539からspnHをクローニング、配列比較。 mutant株は高保存領域にG-165 → A-165へのアミノ酸置換をもたらす変異あり。 両株由来spnHをE.coliで発現、精製、spinosyn Kを基質として活性確認。wild SpnHのみspinosyn Aへの変換可能。 wild spnHによる形質転換でmutant株はspinosyn A産生回復。 よって、wild-type S.spinosa spnHによってコードされる酵素は、spinosyn Aの生合成において最終的なrhamnosyl methylat
- spnG (Spino_00150, AY007564 19713-18541, -): glycosyltransferase. L-rhamnose; 2.3 modification addition of sugar moiety
  note: involved in rhamnose addition
  PMID 11358695: Cloning and analysis of the spinosad biosynthetic gene cluster of Saccharopolyspora spinosa. (Chem Biol. , 2001) PMID 11386361: A cluster of genes for the biosynthesis of spinosyns, novel macrolide insect control agents produced by Saccharopolyspora spinosa. (Antonie Van Leeuwenhoek. , 2000) PMID 19126547: Functional characterization and substrate specificity of spinosyn rhamnosyltransferase by in vitro reconstitution of spinosyn biosynthetic enzymes. (J Biol Chem. , 2009) PMID 21544146: Enzyme-catalysed [4+2] cycloaddition is a key step in the biosynthesis of spinosyn A. (Nature. , 2011) PMID 22283226: Structural studies of the spinosyn rhamnosyltransferase, SpnG. (Biochemistry. , 2012) Curator's comment: [PMID: 11358695](2001) spinosad biosynthetic gene clusterの報告。 spnG(391aa): rhamnosyltransferase aglyconeに対してrhamnoseを付加する。 spnG mutantでの産物なし、rhamnoseの付いたpseudoaglyconeからはspinosyn合成可能。 -- [PMID: 11386361](2000) 同じ著者らの先行論文。 spnG: Rhamnose attachment --- [PMID: 19126547](2009) spnGをE.coli発現、精製、基質特異性の確認、活性測定、系統解析。 Spinosyn rhamnosyltransferase (SpnG)の基質特異性はとてもゆるい。 --- [PMID: 21544146](2011) 使用している株はNRRL 18537. SpnF, SpnL, and SpnMについての機能検証論文。 3環aglycone 8 + SpnG + dTDP-beta-L-rhamnoseで、rhamnoseの付いた3環中間体10が形成される。 3環aglycone 8 + SpnG + dTDP-beta-L-rhamnose + SpnLで、rhamnoseの付いた4環中間体が得られる。 よって、SpnGは4環aglycone完成の前にrhamnoseを付加して3環中間体10を形成。 その後SpnLによってC-3 and C-14間の最終環化が触媒される。 --- [PMID: 22283226](2012) 使用している株はNRRL 18537. SpnG、dTDPに結合したSpnG、aglyconeに結合したSpnGの構造測定。 SpnG
- spnF (Spino_00160, AY007564 20168-20995, +): cyclase. C-4 and C-12 C-7 and C-11; 3.4 other modification
  note: possibly involved in polyketide bridging; involved in spinosyn aglycone biosynthesis
  PMID 11358695: Cloning and analysis of the spinosad biosynthetic gene cluster of Saccharopolyspora spinosa. (Chem Biol. , 2001) PMID 11386361: A cluster of genes for the biosynthesis of spinosyns, novel macrolide insect control agents produced by Saccharopolyspora spinosa. (Antonie Van Leeuwenhoek. , 2000) PMID 21544146: Enzyme-catalysed [4+2] cycloaddition is a key step in the biosynthesis of spinosyn A. (Nature. , 2011) PMID 25730549: The structure of SpnF, a standalone enzyme that catalyzes [4 + 2] cycloaddition. (Nat Chem Biol. , 2015) PMID 26495876: Natural Diels-Alderases: Elusive and Irresistable. (J Org Chem. , 2015) PMID 26909570: Dynamically Complex [6+4] and [4+2] Cycloadditions in the Biosynthesis of Spinosyn A. (J Am Chem Soc. , 2016) Curator's comment: [PMID: 11358695](2001) spinosad biosynthetic gene clusterの報告。 spnF(276aa): polyketide bridging? AglyconのMethyl化を行うと推測される。 SpnF mutantは何も産生できない。 -- [PMID: 11386361](2000) 同じ著者らの先行論文。 spnF: Aglycone modification? --- [PMID: 21544146](2011) 使用している株はNRRL 18537. spnF, spnL, and spnMをE.coli発現、精製、産物測定により活性確認。 SpnJで修飾されたaglycone 3は、SpnMでのみ3環aglycone 8をもたらす。 この3環aglycone 8は、SpnF or SpnLと反応させても予測された4環aglycone 4を形成せず。 さらなる調査で、SpnFはSpnMによる3環aglycone 8形成を促進することが示された。 提唱されたSpnFが触媒するendo-mode syn-additionはDiels-Alder reactionと一致するが実証できてはいない。 --- [PMID: 25730549](2015) NRRL 18537株を使用したSpnFの結晶構造解析。
- spnA (Spino_00170, AY007564 21111-28898, +): polyketide synthase. 1.1 PKS
  note: involved in spinosyn aglycone biosynthesis
  modules and substrates: 0 methylmalonyl-CoA; 1 malonyl-CoA
  domain order (lower case is inactive): KSQ - AT - ACP - KS - AT - KR - ACP
  PMID 11358695: Cloning and analysis of the spinosad biosynthetic gene cluster of Saccharopolyspora spinosa. (Chem Biol. , 2001) PMID 11386361: A cluster of genes for the biosynthesis of spinosyns, novel macrolide insect control agents produced by Saccharopolyspora spinosa. (Antonie Van Leeuwenhoek. , 2000) PMID 14685317: Heterologous expression in Saccharopolyspora erythraea of a pentaketide synthase derived from the spinosyn polyketide synthase. (Org Biomol Chem. , 2003) Curator's comment: [PMID: 11358695](2001) spinosad biosynthetic gene clusterの報告。 spnA(2596aa): PKS --- [PMID: 11386361](2000) 同じ著者らの先行論文。 spnA: Polyketide synthesis starter moduleはactive-site cysteineの代わりにglutamine(Q)を持つketosynthase-like domainを含む。 --- [PMID: 14685317](2003) spnA-Cをerythromycin TE domainに融合させたtruncated versionをSaccharopolyspora erythraeaで発現させ、得られた新規産物の構造を解明した。
- spnB (Spino_00180, AY007564 28916-35374, +): polyketide synthase. 1.1 PKS
  note: probably involved in spinosyn aglycone biosynthesis
  modules and substrates: 2 malonyl-CoA
  domain order (lower case is inactive): KS - AT - DH - ER - KR - ACP
  PMID 11358695: Cloning and analysis of the spinosad biosynthetic gene cluster of Saccharopolyspora spinosa. (Chem Biol. , 2001) PMID 11386361: A cluster of genes for the biosynthesis of spinosyns, novel macrolide insect control agents produced by Saccharopolyspora spinosa. (Antonie Van Leeuwenhoek. , 2000) PMID 14685317: Heterologous expression in Saccharopolyspora erythraea of a pentaketide synthase derived from the spinosyn polyketide synthase. (Org Biomol Chem. , 2003) PMID 22634636: Divergence of multimodular polyketide synthases revealed by a didomain structure. (Nat Chem Biol. , 2012) Curator's comment: [PMID: 11358695](2001) spinosad biosynthetic gene clusterの報告。 spnB(2153aa): PKS --- [PMID: 11386361](2000) 同じ著者らの先行論文。 spnB: Polyketide synthesis --- [PMID: 14685317](2003) spnA-Cをerythromycin TE domainに融合させたtruncated versionをSaccharopolyspora erythraeaで発現させ、得られた新規産物の構造を解明した。 --- [PMID: 22634636](2012) module 2のKR と ERからなるdidomainの構造解析。 また、このERを分離してin vitroでの生化学的調査を行っている。
- spnC (Spino_00190, AY007564 35419-44931, +): polyketide synthase. 1.1 PKS
  note: probably involved in spinosyn aglycone biosynthesis
  modules and substrates: 3 methylmalonyl-CoA; 4 malonyl-CoA
  domain order (lower case is inactive): KS - AT - KR - ACP - KS - AT - KR - ACP
  PMID 11358695: Cloning and analysis of the spinosad biosynthetic gene cluster of Saccharopolyspora spinosa. (Chem Biol. , 2001) PMID 11386361: A cluster of genes for the biosynthesis of spinosyns, novel macrolide insect control agents produced by Saccharopolyspora spinosa. (Antonie Van Leeuwenhoek. , 2000) PMID 14685317: Heterologous expression in Saccharopolyspora erythraea of a pentaketide synthase derived from the spinosyn polyketide synthase. (Org Biomol Chem. , 2003) PMID 26976746: Alteration of Polyketide Stereochemistry from anti to syn by a Ketoreductase Domain Exchange in a Type I Modular Polyketide Synthase Subunit. (Biochemistry. , 2016) Curator's comment: [PMID: 11358695](2001) spinosad biosynthetic gene clusterの報告。 spnC(3171aa): PKS --- [PMID: 11386361](2000) 同じ著者らの先行論文。 spnC: Polyketide synthesis --- [PMID: 14685317](2003) spnA-Cをerythromycin TE domainに融合させたtruncated versionをSaccharopolyspora erythraeaで発現させ、得られた新規産物の構造を解明した。その結果などからmodule 4のKR domainはactiveである可能性が非常に高く、spinosyns構造に見られるC-15でのケト基をもたらすためにSpnJによる追加ステップが提唱される。 --- [PMID: 26976746](2016) ドナーKR domainとしてSpn KR3を使用。
- spnD (Spino_00200, AY007564 44966-59752, +): polyketide synthase. 1.1 PKS
  note: involved in spinosyn aglycone biosynthesis
  modules and substrates: 5 malonyl-CoA; 6 malonyl-CoA; 7 malonyl-CoA
  domain order (lower case is inactive): KS - AT - DH - KR - ACP - KS - AT - KR - ACP - KS - AT - KR - ACP
  PMID 11358695: Cloning and analysis of the spinosad biosynthetic gene cluster of Saccharopolyspora spinosa. (Chem Biol. , 2001) PMID 11386361: A cluster of genes for the biosynthesis of spinosyns, novel macrolide insect control agents produced by Saccharopolyspora spinosa. (Antonie Van Leeuwenhoek. , 2000) Curator's comment: [PMID:11358695](2001) spinosad biosynthetic gene clusterの報告。 spnD(4929aa): PKS --- [PMID:11386361](2000) 同じ著者らの先行論文。 spnD: Polyketide synthesis
- spnE (Spino_00210, AY007564 59803-76569, +): polyketide synthase. 1.1 PKS
  note: involved in spinosyn aglycone biosynthesis
  modules and substrates: 8 methylmalonyl-CoA; 9 malonyl-CoA; 10 malonyl-CoA
  domain order (lower case is inactive): KS - AT - DH - KR - ACP - KS - AT - DH - KR - ACP - KS - AT - DH - KR - ACP - TE
  PMID 11358695: Cloning and analysis of the spinosad biosynthetic gene cluster of Saccharopolyspora spinosa. (Chem Biol. , 2001) PMID 11386361: A cluster of genes for the biosynthesis of spinosyns, novel macrolide insect control agents produced by Saccharopolyspora spinosa. (Antonie Van Leeuwenhoek. , 2000) Curator's comment: [PMID:11358695](2001) spinosad biosynthetic gene clusterの報告。 spnE(5589aa): PKS --- [PMID:11386361](2000) 同じ著者らの先行論文。 spnE: Polyketide synthesis module 8のAT domainはpropionate-specific motifあり。 しかしpropionateを取り込んでspinosyn Dを生成するのは15%だけ。 85%はacetateを取り込んでspinosyn Aを作る。 よってこのdomainの選択性は他の因子の影響による。
- Spino_00220 (AY007564 76932-77528, +): hypothetical protein. 5.4 hypothetical protein
  note: ORF R1
  PMID 11358695: Cloning and analysis of the spinosad biosynthetic gene cluster of Saccharopolyspora spinosa. (Chem Biol. , 2001) PMID 11386361: A cluster of genes for the biosynthesis of spinosyns, novel macrolide insect control agents produced by Saccharopolyspora spinosa. (Antonie Van Leeuwenhoek. , 2000) Curator's comment: [PMID:11358695](2001) spinosad biosynthetic gene clusterの報告。 ORF-R1(199aa): unknown 小さ過ぎるため不活化実験できていない。 --- [PMID:11386361](2000) 同じ著者らの先行論文。 L16, L15, R1 and R2 and not involved in spinosyn biosynthesis.
- Spino_00230 (AY007564 79984-77729, -): helicase RecD/TraA family protein. 5.2 function unknown

PKS Type: TypeI modular
Starter Unit: methylmalonyl-CoA
Chain Length: 11
Sugar Unit: forosamine, tri-O-methylrhamnose
Classification: Macrolide
Activity: Insecticidal
Composition: A: C41H65NO10, D: C42H67NO10, E: C40H63NO10, F: C40H63NO10, Spinosyn

References
Cloning and analysis of the spinosad biosynthetic gene cluster of Saccharopolyspora spinosa. Waldron C, Matsushima P, Rosteck PR Jr, Broughton MC, Turner J, Madduri K, Crawford KP, Merlo DJ, Baltz RH. Chem Biol. 8 (2001) 487-99, PMID 11358695
A cluster of genes for the biosynthesis of spinosyns, novel macrolide insect control agents produced by Saccharopolyspora spinosa. Waldron C, Madduri K, Crawford K, Merlo DJ, Treadway P, Broughton MC, Baltz RH. Antonie Van Leeuwenhoek. 78 (2000) 385-90, PMID 11386361
Rhamnose biosynthesis pathway supplies precursors for primary and secondary metabolism in Saccharopolyspora spinosa. Madduri K, Waldron C, Merlo DJ. J Bacteriol. 183 (2001) 5632-8, PMID 11544225
Engineered biosynthesis of novel spinosyns bearing altered deoxyhexose substituents. Gaisser S, Martin CJ, Wilkinson B, Sheridan RM, Lill RE, Weston AJ, Ready SJ, Waldron C, Crouse GD, Leadlay PF, Staunton J. Chem Commun (Camb). (2002) 618-9, PMID 12120151
Heterologous expression in Saccharopolyspora erythraea of a pentaketide synthase derived from the spinosyn polyketide synthase. Martin CJ, Timoney MC, Sheridan RM, Kendrew SG, Wilkinson B, Staunton JC, Leadlay PF. Org Biomol Chem. 1 (2003) 4144-7, PMID 14685317
Characterization of protein encoded by spnR from the spinosyn gene cluster of Saccharopolyspora spinosa: mechanistic implications for forosamine biosynthesis. Zhao Z, Hong L, Liu HW. J Am Chem Soc. 127 (2005) 7692-3, PMID 15913355
Characterization of SpnQ from the spinosyn biosynthetic pathway of Saccharopolyspora spinosa: mechanistic and evolutionary implications for C-3 deoxygenation in deoxysugar biosynthesis. Hong L, Zhao Z, Liu HW. J Am Chem Soc. 128 (2006) 14262-3, PMID 17076492
The biosynthesis of spinosyn in Saccharopolyspora spinosa: synthesis of the cross-bridging precursor and identification of the function of SpnJ. Kim HJ, Pongdee R, Wu Q, Hong L, Liu HW. J Am Chem Soc. 129 (2007) 14582-4, PMID 17985910
In vitro characterization of the enzymes involved in TDP-D-forosamine biosynthesis in the spinosyn pathway of Saccharopolyspora spinosa. Hong L, Zhao Z, Melancon CE 3rd, Zhang H, Liu HW. J Am Chem Soc. 130 (2008) 4954-67, PMID 18345667
SpnH from Saccharopolyspora spinosa encodes a rhamnosyl 4'-O-methyltransferase for biosynthesis of the insecticidal macrolide, spinosyn A. Huang KX, Zahn J, Han L. J Ind Microbiol Biotechnol. 35 (2008) 1669-76, PMID 18704529
Functional characterization and substrate specificity of spinosyn rhamnosyltransferase by in vitro reconstitution of spinosyn biosynthetic enzymes. Chen YL, Chen YH, Lin YC, Tsai KC, Chiu HT. J Biol Chem. 284 (2009) 7352-63, PMID 19126547
Glycosylation engineering of spinosyn analogues containing an L-olivose moiety. Gaisser S, Carletti I, Schell U, Graupner PR, Sparks TC, Martin CJ, Wilkinson B. Org Biomol Chem. 7 (2009) 1705-8, PMID 19343260
The spinosyn family of insecticides: realizing the potential of natural products research. Kirst HA. J Antibiot (Tokyo). 63 (2010) 101-11, PMID 20150928
Biosynthesis of spinosyn in Saccharopolyspora spinosa: synthesis of permethylated rhamnose and characterization of the functions of SpnH, SpnI, and SpnK. Kim HJ, White-Phillip JA, Ogasawara Y, Shin N, Isiorho EA, Liu HW. J Am Chem Soc. 132 (2010) 2901-3, PMID 20158237
Enzyme-catalysed [4+2] cycloaddition is a key step in the biosynthesis of spinosyn A. Kim HJ, Ruszczycky MW, Choi SH, Liu YN, Liu HW. Nature. 473 (2011) 109-12, PMID 21544146
Structural studies of the spinosyn rhamnosyltransferase, SpnG. Isiorho EA, Liu HW, Keatinge-Clay AT. Biochemistry. 51 (2012) 1213-22, PMID 22283226
Divergence of multimodular polyketide synthases revealed by a didomain structure. Zheng J, Gay DC, Demeler B, White MA, Keatinge-Clay AT. Nat Chem Biol. 8 (2012) 615-21, PMID 22634636
Structural studies of the spinosyn forosaminyltransferase, SpnP. Isiorho EA, Jeon BS, Kim NH, Liu HW, Keatinge-Clay AT. Biochemistry. 53 (2014) 4292-301, PMID 24945604
The structure of SpnF, a standalone enzyme that catalyzes [4 + 2] cycloaddition. Fage CD, Isiorho EA, Liu Y, Wagner DT, Liu HW, Keatinge-Clay AT. Nat Chem Biol. 11 (2015) 256-8, PMID 25730549
Natural Diels-Alderases: Elusive and Irresistable. Klas K, Tsukamoto S, Sherman DH, Williams RM. J Org Chem. 80 (2015) 11672-85, PMID 26495876
Dynamically Complex [6+4] and [4+2] Cycloadditions in the Biosynthesis of Spinosyn A. Patel A, Chen Z, Yang Z, Gutierrez O, Liu HW, Houk KN, Singleton DA. J Am Chem Soc. 138 (2016) 3631-4, PMID 26909570
Alteration of Polyketide Stereochemistry from anti to syn by a Ketoreductase Domain Exchange in a Type I Modular Polyketide Synthase Subunit. Eng CH, Yuzawa S, Wang G, Baidoo EE, Katz L, Keasling JD. Biochemistry. 55 (2016) 1677-80, PMID 26976746